Organism: Schizosaccharomyces japonicus (strain yFS275 / FY16936) (Fission yeast)

Member: Elongation factor G, mitochondrial, gene mef1, UniProt B6K286
  Location: Mitochondrion
  Function: Mitochondrial GTPase that catalyzes the GTP-dependent ribosomal translocation step during translation elongation. During this step, the ribosome changes from the pre-translocational (PRE) to the post-translocational (POST) state as the newly formed A-site-bound peptidyl-tRNA and P-site-bound deacylated tRNA move to the P and E sites, respectively. Catalyzes the coordinated movement of the two tRNA molecules, the mRNA and conformational changes in the ribosome.
  Evidence for the pathway: by sequence model
Member: Elongation factor Ts, mitochondrial, gene tsf1, UniProt B6K2P1
  Location: Mitochondrion matrix
  Function: Associates with the EF-Tu.GDP complex and induces the exchange of GDP to GTP. It remains bound to the aminoacyl-tRNA.EF-Tu.GTP complex up to the GTP hydrolysis stage on the ribosome. Participates in mitochondrial translation.
  Evidence for the pathway: by similarity

Pathway: polypeptide chain elongation (protein biosynthesis) in Schizosaccharomyces japonicus (strain yFS275 / FY16936) (Fission yeast).
